MNXR99358: Beta oxidation of long chain fatty acid

Reaction: NADH (MNXM10) + acetyl-CoA (MNXM1104266) + (5Z,8Z,11Z,14Z,17Z)-eicosapentaenoyl-CoA (MNXM1105681) + NADP(+) (MNXM5) + H2O2 (MNXM732620) = (4Z,7Z,10Z,13Z,16Z,19Z)-docosahexaenoyl-CoA (MNXM1104405) + CoA (MNXM727276) + O2 (MNXM735438) + NADPH (MNXM738702) + NAD(+) (MNXM8) + H2O (WATER)
Mass and charge balanced.

The same reaction in each source database:
- BiGG FAOXC226205x_cho (Beta oxidation of long chain fatty acid): Acetyl-CoA + Hydrogen peroxide + Nicotinamide adenine dinucleotide - reduced + Nicotinamide adenine dinucleotide phosphate + Timnodonyl coenzyme A = Coenzyme A + H2O H2O + Nicotinamide adenine dinucleotide + Nicotinamide adenine dinucleotide phosphate - reduced + O2 O2 + Cervonyl coenzyme A
